α-tomatine degradation

Organisms with evidence: Botrytis cinerea, Septoria lycopersici, Clavibacter michiganensis subsp. michiganensis, Streptomyces scabiei 87.22, Fusarium oxysporum f. sp. lycopersici, Fulvia fulva
Source: MetaCyc
The source copy stores no step order; order and directions below are inferred from shared metabolites.

Identifier: PWY18C3-5
Synonyms: α-tomatine degradation
Pathway class: Alkaloid Degradation
Expected taxonomic range: Eukaryota; Bacteria

Reaction steps:
1. α-tomatine + H2O => β1-tomatine + α-D-xylopyranose (EC 3.2.1.-; RXN18C3-16)
   enzyme: α-tomatine β1,3-xylosidase [Botryotinia fuckeliana], encoded by DW1_6279 (M7TUX0)
   enzyme: α-tomatine xylosidase, gene not recorded (protein α-tomatinase); inhibited by D-glucono-1,5-lactone
2. β1-tomatine + H2O => γ-tomatine + β-D-glucopyranose (EC 3.2.1.-; RXN18C3-17)
   enzyme: β1-tomatine glucosidase, gene not recorded (protein α-tomatinase); inhibited by D-glucono-1,5-lactone
3. γ-tomatine + H2O => tomatidine galactoside + β-D-glucopyranose (EC 3.2.1.-; RXN18C3-18)
   enzyme: γ-tomatine glucosidase, gene not recorded (protein α-tomatinase); inhibited by D-glucono-1,5-lactone
4. tomatidine galactoside + H2O => tomatidine + β-D-galactopyranose (EC 3.2.1.-; RXN18C3-19)
   enzyme: tomatidine galactoside galactosidase, gene not recorded (protein α-tomatinase); inhibited by D-glucono-1,5-lactone
5. α-tomatine + H2O => β2-tomatine + β-D-glucopyranose (EC 3.2.1.21; RXN18C3-14)
   enzyme: β2-tomatinase [Septoria lycopersici], encoded by B2Tom (Q99324)
6. α-tomatine + H2O => tomatidine + lycotetraose (EC 3.2.1.-; RXN18C3-15)
   enzyme: α-tomatinase [Clavibacter michiganensis subsp. michiganensis], encoded by TomA (Q7X3X6)
   enzyme: α-tomatinase, gene not recorded
   enzyme: α-tomatinase [Streptomyces scabiei 87.22], encoded by TomA (C9ZB10)
   enzyme: α-tomatinase [Fusarium oxysporum f. sp. lycopersici], encoded by tom1 (O93976)
   enzyme: alpha-tomatinase [Fulvia fulva], encoded by tom1

Genes (4): DW1_6279, B2Tom, TomA, tom1
